Pathway figure: Genetics and molecular pathways for PPGLs Pathways for the New Genes; Placing the New into Perspective
Paper: Update of Pheochromocytoma Syndromes: Genetics, Biochemical Evaluation, and Imaging. Rami Alrezk, et al. Front Endocrinol (Lausanne). 2018;9:515. PMC6277481, Figure 1
Text mining of the figure suggests these Homo sapiens genes: RET, MAX, HRAS, APAF1, TMEM127, MYC, MPI, ATRX, SON, SDHAF2

Caption: Genetics and molecular pathways for PPGLs Pathways for the New Genes; Placing the New into Perspective. Mutations of the highlighted genes have been discovered to play a role in the pathogenesis of PPGL. These genes can be classified in cluster 1, 2, or 3. Cluster 1 would be implemented with FH, MDH2, PHD1 (EGLN2), EPAS1/HIF2A and the most recently discovered IRP1 that controls cellular iron metabolism and negatively regulates HIF2α mRNA translation. Cluster 2 would include H-RAS and ATRX, which belongs to the SWI/SNF family of chromatin remodeling proteins, as their upregulation will activate the RAS/RAF/ERK signaling pathway resulting in tumor formation. Finally, cluster 3 would be implemented with both CSDE1 and UBFT fusion at MAML3. Alterations of any of this genes will result in increase of target genes involved in Wnt receptor and Hedgehog signaling pathways.
